Ligand: CG7166
Organism: Drosophila melanogaster

Receptors in cell-cell communication lists:
CG7166: listed by FlyPhoneDB2; other; high rank; annotation